Causal activity model. Organism: Mus musculus.

1. 5'-nucleotidase activity, enabled by Nt5c1b [PMID 11690631]
   occurs in: cytosol [PMID 11690631]
   part of: AMP catabolic process (primary output allantoin) [PMID 11690631]
   provides input for step 3 (Ada adenosine deaminase activity) [PMID 11690631, PMID 8064675]

2. 5'-nucleotidase activity, enabled by Nt5c1a [PMID 11133996]
   occurs in: cytosol [PMID 11133996]
   part of: AMP catabolic process (primary output allantoin) [PMID 11133996]
   provides input for step 3 (Ada adenosine deaminase activity)

3. adenosine deaminase activity, enabled by Ada [PMID 16742956, PMID 8064675]
   occurs in: cytosol [PMID 16742956]
   part of: AMP catabolic process (primary output allantoin) [PMID 8064675]
   provides input for step 4 (Pnp purine-nucleoside phosphorylase activity) [PMID 8064675]

4. purine-nucleoside phosphorylase activity, enabled by Pnp [PMID 11783524, PMID 8064675]
   occurs in: cytosol
   part of: AMP catabolic process (primary output allantoin) [PMID 11783524, PMID 8064675]
   provides input for step 8 (Xdh hypoxanthine dehydrogenase activity); step 5 (Xdh hypoxanthine oxidase activity)

5. hypoxanthine oxidase activity, enabled by Xdh [GO_REF:0000008, PMID 30936145]
   occurs in: cytosol
   part of: AMP catabolic process (primary output allantoin) [GO_REF:0000008, PMID 8064675]
   provides input for step 7 (Xdh xanthine oxidase activity); step 6 (Xdh xanthine oxidase activity) [GO_REF:0000008, PMID 16462750]

6. xanthine oxidase activity, enabled by Xdh [GO_REF:0000008]
   occurs in: peroxisome [GO_REF:0000008]
   part of: AMP catabolic process (primary output allantoin) [PMID 1619276]
   provides input for step 10 (Uox urate oxidase activity) [GO_REF:0000008, PMID 16462750]

7. xanthine oxidase activity, enabled by Xdh [PMID 12502743, PMID 1590774, PMID 29895374, PMID 30936145, PMID 8226898]
   occurs in: cytosol [PMID 31659168]
   part of: AMP catabolic process (primary output allantoin) [GO_REF:0000008, PMID 1619276, PMID 8064675]
   provides input for step 10 (Uox urate oxidase activity) [PMID 8226898]

8. hypoxanthine dehydrogenase activity, enabled by Xdh [GO_REF:0000008, PMID 30936145]
   occurs in: cytosol
   part of: AMP catabolic process (primary output allantoin) [GO_REF:0000008, PMID 8064675]
   provides input for step 9 (Xdh xanthine dehydrogenase activity)

9. xanthine dehydrogenase activity, enabled by Xdh [PMID 12502743, PMID 1590774, PMID 29895374, PMID 8226898]
   occurs in: cytosol
   part of: AMP catabolic process (primary output allantoin) [GO_REF:0000008, PMID 1619276, PMID 8064675]
   provides input for step 10 (Uox urate oxidase activity) [PMID 8226898]

10. urate oxidase activity, enabled by Uox [PMID 16462750]
   occurs in: peroxisome [PMID 3200253]
   part of: AMP catabolic process (primary output allantoin) [PMID 16462750]
   provides input for step 11 (Urah hydroxyisourate hydrolase activity) [PMID 16462750]

11. hydroxyisourate hydrolase activity, enabled by Urah [PMID 16462750]
   occurs in: peroxisome [PMID 16462750]
   part of: AMP catabolic process (primary output allantoin) [PMID 16462750]
   provides input for step 12 (Urad 2-oxo-4-hydroxy-4-carboxy-5-ureidoimidazoline decarboxylase activity) [PMID 16462750]

12. 2-oxo-4-hydroxy-4-carboxy-5-ureidoimidazoline decarboxylase activity, enabled by Urad [PMID 16462750]
   occurs in: peroxisome [PMID 16462750]
   output: allantoin [PMID 16462750]
   part of: AMP catabolic process (primary output allantoin) [PMID 16462750]

Gene products: Ada, Nt5c1a, Nt5c1b, Pnp, Uox, Urad, Urah, Xdh

Model: AMP catabolic process to allantoin (Mouse)